MNXR153448: epimelibiose galactohydrolase

Reaction: D-galactose + D-mannose = Epimelibiose + H2O
Mass and charge balanced.
EC numbers: 3.2.1.22 (alpha-galactosidase)

The same reaction in each source database:
- KEGG R01329 (epimelibiose galactohydrolase): Epimelibiose + H2O <=> D-Mannose + D-Galactose
- KEGG R06142: Epimelibiose + H2O <=> D-Mannose + D-Galactose
- ModelSEED rxn00977 (Epimelibiose galactohydrolase; Alpha-galactosidase; R01329; epimelibiose galactohydrolase): H2O + Epimelibiose = Galactose + D-Mannose
- ModelSEED rxn34769 (epimelibiose galactohydrolase; Alpha-galactosidase; Epimelibiose galactohydrolase; R_EMGH): H2O + Epimelibiose = Galactose + D-Mannose
